# IL1 signalling
Organism: Homo sapiens
Source: CellChatDB v2

Ligand -> receptor pairs (+ joins subunits):
1. IL1A -> IL1R1+IL1RAP (secreted signaling; KEGG: hsa04060)
2. IL1B -> IL1R1+IL1RAP (secreted signaling; KEGG: hsa04060)
3. IL1A -> IL1R2 (secreted signaling; KEGG: hsa04060)
4. IL1B -> IL1R2 (secreted signaling; KEGG: hsa04060)
5. IL36A -> IL1RL2+IL1RAP (secreted signaling; KEGG: hsa04060)
6. IL36B -> IL1RL2+IL1RAP (secreted signaling; KEGG: hsa04060)
7. IL36G -> IL1RL2+IL1RAP (secreted signaling; KEGG: hsa04060)
8. IL1F10 -> IL1RL2+IL1RAP (secreted signaling; KEGG: hsa04060)
9. IL37 -> IL18R1+IL18RAP (secreted signaling; KEGG: hsa04060)
10. IL18 -> IL18R1+IL18RAP (secreted signaling; KEGG: hsa04060)
11. IL33 -> IL1RL1+IL1RAP (secreted signaling; KEGG: hsa04060)

Soluble antagonists: IL1RN, IL36RN
Ligand-side genes: IL18 (Interleukin-18); IL1A (Interleukin-1 alpha); IL1B (Interleukin-1 beta); IL1F10 (Interleukin-1 family member 10); IL33 (Interleukin-33); IL36A (Interleukin-36 alpha); IL36B (Interleukin-36 beta); IL36G (Interleukin-36 gamma); IL37 (Interleukin-37)
Receptor genes: IL18R1 (Interleukin-18 receptor 1); IL18RAP (Interleukin-18 receptor accessory protein); IL1R1 (Interleukin-1 receptor type 1); IL1R2 (Interleukin-1 receptor type 2); IL1RAP (Interleukin-1 receptor accessory protein); IL1RL1 (Interleukin-1 receptor-like 1); IL1RL2 (Interleukin-1 receptor-like 2)